Biomass and maintenance functions in Shigella flexneri 2a str. 2457T
Subsystem of iS_1188, a genome-scale metabolic model of Shigella flexneri 2a str. 2457T. It holds 4 reactions and 2 genes.

reaction | equation | compartment | EC | gene rule | PMID
E. coli biomass objective function (iJO1366) - WT - with 53.95 GAM estimate | 0.000223 10-Formyltetrahydrofolate [cytosol] + 0.000223 2-Demethylmenaquinol 8 [cytosol] + 2.5e-05 [2Fe-2S] iron-sulfur cluster [cytosol] + 0.000248 [4Fe-4S] iron-sulfur cluster [cytosol] + 0.000223 5-Methyltetrahydrofolate [cytosol] + 0.000279 Acetyl-CoA [cytosol] + 0.000223 Adenosylcobalamin [cytosol] + 0.499149 L-Alanine [cytosol] + 0.000223 S-Adenosyl-L-methionine [cytosol] + 0.28742 L-Arginine [cytosol] + 0.234232 L-Asparagine [cytosol] + 0.234232 L-Aspartate [cytosol] + 54.12 ATP [cytosol] + 0.000116 Bis-molybdopterin guanine dinucleotide [cytosol] + 2e-06 Biotin [cytosol] + 0.004952 Calcium [cytosol] + 0.000223 Chorismate [cytosol] + 0.004952 Chloride [cytosol] + 0.002944 Cardiolipin (tetrahexadecanoyl, n-C16:0) [periplasm] + 0.00229 Cardiolipin (tetrahexadec-9-enoyl, n-C16:1) [periplasm] + 0.00118 Cardiolipin (tetraoctadec-11-enoyl, n-C18:1) [periplasm] + 0.000168 CoA [cytosol] + 2.4e-05 Co2+ [cytosol] + 0.008151 Core oligosaccharide lipid A [extracellular space] + 0.129799 CTP [cytosol] + 0.000674 Copper [cytosol] + 0.088988 L-Cysteine [cytosol] + 0.024805 DATP [cytosol] + 0.025612 DCTP [cytosol] + 0.025612 DGTP [cytosol] + 0.024805 DTTP [cytosol] + 0.000223 Enterochelin [cytosol] + 0.000223 FAD [cytosol] + 0.006388 Fe2+ [cytosol] + 0.007428 Iron (Fe3+) [cytosol] + 0.255712 L-Glutamine [cytosol] + 0.255712 L-Glutamate [cytosol] + 0.595297 Glycine [cytosol] + 0.154187 Glycogen [cytosol] + 0.000223 Reduced glutathione [cytosol] + 0.209121 GTP [cytosol] + 48.7529 H2O [cytosol] + 0.000223 Heme O [cytosol] + 0.092056 L-Histidine [cytosol] + 0.282306 L-Isoleucine [cytosol] + 0.18569 Potassium [cytosol] + 0.437778 L-Leucine [cytosol] + 3e-06 Lipoate (protein bound) [cytosol] + 0.333448 L-Lysine [cytosol] + 3.1e-05 Malonyl CoA [cytosol] + 0.149336 L-Methionine [cytosol] + 0.008253 Magnesium [cytosol] + 0.000223 5,10-Methylenetetrahydrofolate [cytosol] + 0.000658 Manganese [cytosol] + 7e-06 Molybdate [cytosol] + 7e-06 Molybdopterin cytosine dinucleotide [cytosol] + 7e-06 Molybdopterin guanine dinucleotide [cytosol] + 0.000223 Menaquinol 8 [cytosol] + 0.001345 Two linked disacharide tripeptide murein units (uncrosslinked, middle of chain) [periplasm] + 0.000605 Two disacharide linked murein units, tripeptide crosslinked tetrapeptide (A2pm->D-ala) (middle of chain) [periplasm] + 0.005381 Two linked disacharide tetrapeptide murein units (uncrosslinked, middle of chain) [periplasm] + 0.005448 Two disacharide linked murein units, tetrapeptide corsslinked tetrapeptide (A2pm->D-ala) (middle of chain) [periplasm] + 0.000673 Three disacharide linked murein units (tetrapeptide crosslinked tetrapeptide (A2pm->D-ala) & tetrapeptide corsslinked tetrapeptide (A2pm->D-ala)) (middle of chain) [periplasm] + 0.001787 NAD+ [cytosol] + 4.5e-05 NADH [cytosol] + 0.000112 NADP+ [cytosol] + 0.000335 NADPH [cytosol] + 0.012379 Ammonium [cytosol] + 0.000307 Nickel [cytosol] + 0.012366 Phosphatidylethanolamine (dihexadecanoyl, n-C16:0) [cytosol] + 0.031798 Phosphatidylethanolamine (dihexadecanoyl, n-C16:0) [periplasm] + 0.009618 Phosphatidylethanolamine (dihexadec-9enoyl, n-C16:1) [cytosol] + 0.024732 Phosphatidylethanolamine (dihexadec-9enoyl, n-C16:1) [periplasm] + 0.004957 Phosphatidylethanolamine (dioctadec-11-enoyl, n-C18:1) [cytosol] + 0.012747 Phosphatidylethanolamine (dioctadec-11-enoyl, n-C18:1) [periplasm] + 0.005707 Phosphatidylglycerol (dihexadecanoyl, n-C16:0) [cytosol] + 0.004892 Phosphatidylglycerol (dihexadecanoyl, n-C16:0) [periplasm] + 0.004439 Phosphatidylglycerol (dihexadec-9-enoyl, n-C16:1) [cytosol] + 0.003805 Phosphatidylglycerol (dihexadec-9-enoyl, n-C16:1) [periplasm] + 0.002288 Phosphatidylglycerol (dioctadec-11-enoyl, n-C18:1) [cytosol] + 0.001961 Phosphatidylglycerol (dioctadec-11-enoyl, n-C18:1) [periplasm] + 0.180021 L-Phenylalanine [cytosol] + 0.000223 Protoheme [cytosol] + 0.214798 L-Proline [cytosol] + 0.03327 Putrescine [cytosol] + 0.000223 Pyridoxal 5'-phosphate [cytosol] + 0.000223 Ubiquinol-8 [cytosol] + 0.000223 Riboflavin [cytosol] + 0.209684 L-Serine [cytosol] + 0.000223 Siroheme [cytosol] + 0.004126 Sulfate [cytosol] + 0.006744 Spermidine [cytosol] + 9.8e-05 Succinyl-CoA [cytosol] + 0.000223 5,6,7,8-Tetrahydrofolate [cytosol] + 0.000223 Thiamine diphosphate [cytosol] + 0.246506 L-Threonine [cytosol] + 0.055234 L-Tryptophan [cytosol] + 0.133993 L-Tyrosine [cytosol] + 5.5e-05 Undecaprenyl diphosphate [cytosol] + 0.140101 UTP [cytosol] + 0.411184 L-Valine [cytosol] + 0.000324 Zinc [cytosol] => 53.95 ADP [cytosol] + 53.95 H+ [cytosol] + 53.9459 Phosphate [cytosol] + 0.749831 Diphosphate [cytosol] | several | - | - | -
E. coli biomass objective function (iJO1366) - core - with 53.95 GAM estimate | 0.000223 10-Formyltetrahydrofolate [cytosol] + 2.6e-05 [2Fe-2S] iron-sulfur cluster [cytosol] + 0.000223 2-Octaprenyl-6-hydroxyphenol [cytosol] + 0.00026 [4Fe-4S] iron-sulfur cluster [cytosol] + 0.513689 L-Alanine [cytosol] + 0.000223 S-Adenosyl-L-methionine [cytosol] + 0.295792 L-Arginine [cytosol] + 0.241055 L-Asparagine [cytosol] + 0.241055 L-Aspartate [cytosol] + 54.1248 ATP [cytosol] + 0.000122 Bis-molybdopterin guanine dinucleotide [cytosol] + 2e-06 Biotin [cytosol] + 0.005205 Calcium [cytosol] + 0.005205 Chloride [cytosol] + 0.000576 CoA [cytosol] + 2.5e-05 Co2+ [cytosol] + 0.133508 CTP [cytosol] + 0.000709 Copper [cytosol] + 0.09158 L-Cysteine [cytosol] + 0.026166 DATP [cytosol] + 0.027017 DCTP [cytosol] + 0.027017 DGTP [cytosol] + 0.026166 DTTP [cytosol] + 0.000223 FAD [cytosol] + 0.006715 Fe2+ [cytosol] + 0.007808 Iron (Fe3+) [cytosol] + 0.26316 L-Glutamine [cytosol] + 0.26316 L-Glutamate [cytosol] + 0.612638 Glycine [cytosol] + 0.215096 GTP [cytosol] + 48.6015 H2O [cytosol] + 0.094738 L-Histidine [cytosol] + 0.290529 L-Isoleucine [cytosol] + 0.195193 Potassium [cytosol] + 0.019456 KDO(2)-lipid IV(A) [extracellular space] + 0.450531 L-Leucine [cytosol] + 0.343161 L-Lysine [cytosol] + 0.153686 L-Methionine [cytosol] + 0.008675 Magnesium [cytosol] + 0.000223 5,10-Methylenetetrahydrofolate [cytosol] + 0.000691 Manganese [cytosol] + 7e-06 Molybdate [cytosol] + 0.013894 Two disacharide linked murein units, pentapeptide crosslinked tetrapeptide (A2pm->D-ala) (middle of chain) [periplasm] + 0.001831 NAD+ [cytosol] + 0.000447 NADP+ [cytosol] + 0.013013 Ammonium [cytosol] + 0.000323 Nickel [cytosol] + 0.017868 Phosphatidylethanolamine (dihexadecanoyl, n-C16:0) [cytosol] + 0.045946 Phosphatidylethanolamine (dihexadecanoyl, n-C16:0) [periplasm] + 0.054154 Phosphatidylethanolamine (dihexadec-9enoyl, n-C16:1) [cytosol] + 0.02106 Phosphatidylethanolamine (dihexadec-9enoyl, n-C16:1) [periplasm] + 0.185265 L-Phenylalanine [cytosol] + 0.000223 Protoheme [cytosol] + 0.221055 L-Proline [cytosol] + 0.000223 Pyridoxal 5'-phosphate [cytosol] + 0.000223 Riboflavin [cytosol] + 0.215792 L-Serine [cytosol] + 0.000223 Siroheme [cytosol] + 0.004338 Sulfate [cytosol] + 0.000223 5,6,7,8-Tetrahydrofolate [cytosol] + 0.000223 Thiamine diphosphate [cytosol] + 0.253687 L-Threonine [cytosol] + 0.056843 L-Tryptophan [cytosol] + 0.137896 L-Tyrosine [cytosol] + 5.5e-05 Undecaprenyl diphosphate [cytosol] + 0.144104 UTP [cytosol] + 0.423162 L-Valine [cytosol] + 0.000341 Zinc [cytosol] => 53.95 ADP [cytosol] + 53.95 H+ [cytosol] + 53.9457 Phosphate [cytosol] + 0.773903 Diphosphate [cytosol] | several | - | - | -
ATP maintenance requirement | ATP + H2O => ADP + H+ + Phosphate | cytosol | 3.6.1.5, 3.6.3.34, 3.6.3.20, 3.6.3.53, 3.6.3.8, 3.6.3.32, 3.6.4.12, 3.6.3.48, 3.6.3.40, 3.6.3.9, 3.6.3.23, 3.6.3.22, 3.6.3.54, 3.6.3.1, 3.6.1.8, 3.6.3.29, 3.6.3.17, 3.6.3.50, 3.6.3.39, 3.6.3.19, 3.6.3.4, 3.6.3.35, 3.6.3.16, 3.6.4.4, 3.6.3.37, 3.6.4.8, 3.6.3.31, 3.6.3.6, 3.6.4.5, 3.6.3.52, 3.6.3.2, 3.6.3.14, 3.6.3.51, 3.6.3.25, 3.6.3.38, 3.6.3.33, 3.6.3.43, 3.6.4.10, 3.6.4.13, 3.6.3.3, 3.6.3.10, 3.6.3.24, 3.6.3.44, 3.6.3.15, 3.6.3.5, 3.6.1.3, 3.6.1.15, 3.6.4.2, 3.6.4.3, 3.6.3.42, 3.6.3.11, 3.6.3.28, 3.6.3.30, 3.6.4.1, 3.6.4.11, 3.6.3.47, 3.6.4.6, 3.6.3.36, 3.6.3.21, 3.6.3.12, 3.6.3.18, 3.6.3.26, 3.6.3.27, 3.6.3.7, 3.6.4.9, 3.6.4.7, 3.6.3.46, 3.6.3.41, 3.6.3.49 | - | -
Nucleoside-triphosphatase (ATP) | ATP + H2O => ADP + H+ + Phosphate | cytosol | 3.6.1.5, 3.6.3.34, 3.6.3.20, 3.6.3.53, 3.6.3.8, 3.6.3.32, 3.6.4.12, 3.6.3.48, 3.6.3.40, 3.6.3.9, 3.6.3.23, 3.6.3.22, 3.6.3.54, 3.6.3.1, 3.6.1.8, 3.6.3.29, 3.6.3.17, 3.6.3.50, 3.6.3.39, 3.6.3.19, 3.6.3.4, 3.6.3.35, 3.6.3.16, 3.6.4.4, 3.6.3.37, 3.6.4.8, 3.6.3.31, 3.6.3.6, 3.6.4.5, 3.6.3.52, 3.6.3.2, 3.6.3.14, 3.6.3.51, 3.6.3.25, 3.6.3.38, 3.6.3.33, 3.6.3.43, 3.6.4.10, 3.6.4.13, 3.6.3.3, 3.6.3.10, 3.6.3.24, 3.6.3.44, 3.6.3.15, 3.6.3.5, 3.6.1.3, 3.6.1.15, 3.6.4.2, 3.6.4.3, 3.6.3.42, 3.6.3.11, 3.6.3.28, 3.6.3.30, 3.6.4.1, 3.6.4.11, 3.6.3.47, 3.6.4.6, 3.6.3.36, 3.6.3.21, 3.6.3.12, 3.6.3.18, 3.6.3.26, 3.6.3.27, 3.6.3.7, 3.6.4.9, 3.6.4.7, 3.6.3.46, 3.6.3.41, 3.6.3.49 | hscC or yjeQ [S4583] | -

Genes: hscC, yjeQ